Cadm4
Organism: Mus musculus
Protein name: Cell adhesion molecule 4

Ligands in cell-cell communication lists:
- Cadm3 (Cell adhesion molecule 3): listed by CellChatDB v2, ConnectomeDB2025, NicheNet v1; CADM signalling; cell-cell contact; inferred from the human pair; predicted; PMID 33397712, 30131958, 33889941
- Cadm1 (Cell adhesion molecule 1): listed by ConnectomeDB2025; inferred from the human pair; PMID 30131958
- Cadm2 (Cell adhesion molecule 2): listed by ConnectomeDB2025; inferred from the human pair; PMID 30131958
- Cadm4 (Cell adhesion molecule 4): listed by ConnectomeDB2025; inferred from the human pair; PMID 30131958